Curated chemical-gene interactions, Comparative Toxicogenomics Database
Organism: Mus musculus

Interactions in context:
- [LIPC gene mutant form co-treated with LIPG gene mutant form] results in increased abundance of the compound (PMID 24777581)
- LIPG gene mutant form results in decreased abundance of the compound (PMID 24777581)

Compound: cholesteryl arachidonate (MeSH C029382)
